Complex: MCM4-MCM6-MCM7 complex
Species: Homo sapiens
Database: CORUM
Description: This complex has DNA helicase activity.
Functions: ATP binding; nucleus; DNA replication; chromosome organization
Purification: chromatography technology
Reference: PMID 9305914

Subunits (3):
- MCM6 (minichromosome maintenance complex component 6): DNA replication licensing factor MCM6
- MCM7 (minichromosome maintenance complex component 7): DNA replication licensing factor MCM7
- MCM4 (minichromosome maintenance complex component 4): DNA replication licensing factor MCM4
